MNXR206460: reaction in the MetaNetX namespace

Reaction: pitavastatin-glucuronide (MNXM1583020) [side 1] + H(+) (MNXM1) [side 1] + ADP (MNXM40333) [side 1] + phosphate (MNXM9) [side 1] = pitavastatin-glucuronide (MNXM1583020) [side 2] + ATP (MNXM3) [side 1] + H2O (WATER) [side 1]
Mass and charge balanced. Transport between compartments.
Compounds:
- pitavastatin-glucuronide (MNXM1583020; vmhM:ptvstgluc), C62H62CaF2N2O20, charge 0, SMILES O=C(CC(O)CC(O)/C=C/C1=C(C2=CC=C(F)C=C2)C2=CC=CC=C2N=C1C1CC1)OC1OC(C(=O)[O-])C(O)C(O)C1O.O=C(CC(O)CC(O)/C=C/C1=C(C2=CC=C(F)C=C2)C2=CC=CC=C2N=C1C1CC1)OC1OC(C(=O)[O-])C(O)C(O)C1O.[Ca+2]
- H(+) (MNXM1; mnx:PROTON), H, charge 1, SMILES [H+]
- ADP (MNXM40333; chebi:456216), C10H12N5O10P2, charge -3, SMILES NC1=NC=NC2=C1N=CN2[C@@H]1O[C@H](COP(=O)([O-])OP(=O)([O-])[O-])[C@@H](O)[C@H]1O
- phosphate (MNXM9; chebi:43474), HO4P, charge -2, SMILES [H]OP(=O)([O-])[O-]
- ATP (MNXM3; chebi:30616), C10H12N5O13P3, charge -4, SMILES NC1=NC=NC2=C1N=CN2[C@@H]1O[C@H](COP(=O)([O-])OP(=O)([O-])OP(=O)([O-])[O-])[C@@H](O)[C@H]1O
- H2O (WATER; mnx:WATER), H2O, charge 0, SMILES [H]O[H]

The same reaction in each source database:
- VMH PTVSTGLUCabc: Water [cytosol] + ATP [cytosol] + pitavastatin-glucuronide [extracellular] => h [cytosol] + ADP [cytosol] + hydrogenphosphate [cytosol] + pitavastatin-glucuronide [cytosol]
